Organism: Homo sapiens
Source: CPAD, pathway

Members (35):
- AGER, APC, AXIN1, BMP2, CCNY, CDK14, CXCL12, CXCR4, DDAH1, DIXDC1, EMILIN2, FASN, FERMT2, FILIP1L, LMO2, MTA3, NDN, NMU, NRIP2, POU5F1, PYGO2, RAB14, RASSF1, RASSF4, RNF43, RSPO2, SET, SFRP1, SFRP2, SFRP5, SOX17, SOX2, SOX9, TGFB1, WIF1

Category: Wnt signaling pathway